# Ing1 (inhibitor of growth family, member 1)

Organism: Mus musculus
Source: TRRUST v2
Content: regulatory links found by sentence-based text mining and checked by hand

Targets, direction not stated (1):
- Dgcr8 (DGCR8, microprocessor complex subunit): PMID 20179197
